MNXR166321: reaction in the MetaNetX namespace

Reaction: reduced [NADPH--hemoprotein reductase] + N-hydroxy-L-tyrosine + O2 = oxidized [NADPH--hemoprotein reductase] + N,N-dihydroxy-L-tyrosine + H2O
Not balanced or not checked.
Compounds:
- reduced [NADPH--hemoprotein reductase] (MNXM1090405; rheaG:11964)
- N-hydroxy-L-tyrosine (MNXM731390; chebi:58547), C9H10NO4, charge -1, SMILES O=C([O-])[C@H](CC1=CC=C(O)C=C1)NO
- O2 (MNXM735438; chebi:15379), O2, charge 0, SMILES O=O
- oxidized [NADPH--hemoprotein reductase] (MNXM1090406; rheaG:11965)
- N,N-dihydroxy-L-tyrosine (MNXM2136; chebi:57270), C9H10NO5, charge -1, SMILES O=C([O-])[C@H](CC1=CC=C(O)C=C1)N(O)O
- H2O (WATER; mnx:WATER), H2O, charge 0, SMILES [H]O[H]

The same reaction in each source database:
- Rhea 24060: N-hydroxy-L-tyrosine + reduced [NADPH--hemoprotein reductase] + O2 = N,N-dihydroxy-L-tyrosine + oxidized [NADPH--hemoprotein reductase] + H2O + H(+)
